COMMD8
Organism: Homo sapiens
Identifier: Q9NX08
Protein name: COMM domain-containing protein 8

Regulation collected from pathway and interaction resources:
1. AR (Androgen receptor) regulates transcription of COMMD8 [HTRIdb; PMID 20610535]
2. Binding partners, no direction known: CCDC22 [HINT, IntAct; PMID 23563313, 26496610, 33961781, 35271311, 37172566, 38459129]; CCDC93 [HINT, IntAct; PMID 25355947, 26496610, 33961781, 35271311]; COMMD1 [HINT, HPRD, IntAct; PMID 15799966, 23563313, 33961781, 35271311, 37172566, 38459129]; COMMD3 [HINT, IntAct, Lit-BM-17; PMID 30833792, 33961781, 37172566, 38459129, 21900206, 26186194]; COMMD4 [HINT, HuRI, IntAct; PMID 33961781, 35271311, 37172566, 38459129, 32296183]

Intercellular roles and location: intracellular